CATSPERE (Homo sapiens): relations recorded in Comparative Toxicogenomics Database
Gene-to-gene relations here were derived automatically, often by joining two papers through a shared chemical. They need not mean that one gene acts on the other.

CATSPERE has its state changed by ADIPOQ [PMID 19081562, 27156127]; AKR1C3 [PMID 19010312, 20036328, 27156127]; BMP15 [PMID 22366471, 27156127]; BMP2 [PMID 23313114, 27156127]; CGA [PMID 19501113, 20378682, 22451503, 27156127]; CGB3 [PMID 8263139, 18191855, 19368227, 20130263, 22429990, 22461451 and 2 more]; CGB5 [PMID 8263139, 18191855, 19368227, 20130263, 22429990, 22461451 and 2 more]; CGB8 [PMID 8263139, 18191855, 19368227, 20130263, 22429990, 22461451 and 2 more]; COMT [PMID 15288375, 27156127]; CYP19A1 [PMID 9435150, 16024248, 16030167, 16054388, 16569475, 21259292 and 4 more]; CYP1A1 [PMID 27156127, 31374317]; CYP2C19 [PMID 9714305, 27156127]; ESR1 [PMID 16061840, 27156127]; ESRRA [PMID 20351196, 27156127]; FGF8 [PMID 27156127]; FGF9 [PMID 22798350, 27156127]; FSHB [PMID 8263139, 17028438, 18535249, 19081562, 19501113, 22067323 and 12 more]; GDF9 [PMID 22366471, 27156127]; HSD17B1 [PMID 16054388, 18855374, 27156127]; HSD17B12 [PMID 16166196, 17280614, 17641292, 27156127]; HSD17B2 [PMID 16054388, 27156127]; HSD17B4 [PMID 16054388, 27156127]; HSD17B7 [PMID 16054388, 27156127]; IGF1 [PMID 17656051, 19081562, 21239528, 21315524, 22798350, 23152920 and 2 more]; IGF2 [PMID 24055520, 27156127].
CATSPERE has its state changed by LHB [PMID 8263139, 19394185, 23433069, 27156127]; NAMPT [PMID 23315983, 27156127]; PRL [PMID 2943108, 12650681, 27156127]; SULT1E1 [PMID 27156127]; TGFB1 [PMID 18635743, 27156127]; TNF [PMID 16030167, 27156127].
CATSPERE is affected by 17beta-estradiol [PMID 27156127]; BKM120 [PMID 36139627]; O-methyleugenol [PMID 32234424]; aflatoxin B1 [PMID 30157460]; benzo[a]pyrene [PMID 27901495]; bisphenol A [PMID 31601247]; fulvestrant [PMID 31601247]; sodium arsenite [PMID 34032870]; sotorasib [PMID 36139627]; trametinib [PMID 36139627]; tris(2-butoxyethyl) phosphate [PMID 29024780].
CATSPERE is in a complex with ESR1.